Compound: tRNA(Ile)
KEGG compound C01644

Reactions:
- ATP + L-Isoleucine + tRNA(Ile) <=> AMP + Diphosphate + L-Isoleucyl-tRNA(Ile) (R03656, EC 6.1.1.5)
- L-Isoleucyl-tRNA(Ile) + Altemicidin <=> tRNA(Ile) + (Sulfonamide-N)(L-isoleucyl)altemicidin (R13434, EC 2.3.2.39)

Comment:
- Generic compound in reaction hierarchy

Cross-references:
- PubChem: 4793
